Single-cell RNA sequencing of the mammalian pineal gland identifies two pinealocyte subtypes and cell type-specific daily patterns of gene expression
Single-cell RNA sequencing of the mammalian pineal gland identifies two pinealocyte subtypes and cell type-specific daily patterns of gene expression. Joseph C. Mays, et al. PLoS One. 2018;13(10):e0205883. PMC6197868, F7

(A-B) Opacity indicates relative strength of the pathway module; greater opacity indicates a more active pathway. (A) Conversion of N-acetylserotonin (NAS) to melatonin in α-pinealocytes is enhanced by increased ASMT activity and increased S-adenosyl methionine (SAM) availability, which is increased by greater ATP availability. ATP availability is increased by elevated ATP production from oxidative phosphorylation (OxPhos), as inferred by greater expression of mitochondrial genes in α-pinealocytes. ATP availability is also increased by reduced consumption by protein synthesis, as inferred by decreased expression of ribosomal genes in α-pinealocytes. (B) β-Pinealocytes also undergo melatonin synthesis, but do not have the same production increasing enhancements as α-pinealocytes. (C) Melatonin (M) is synthesized in both pinealocyte subtypes from N-acetylserotonin (NAS). NAS that is not converted to melatonin in β-pinealocytes enters the α-pinealocyte by passive diffusion through membranes and gap junctions (shown in blue). NAS is subsequently converted to melatonin by the high efficiency Asmt system in the α-pinealocyte, thereby maximizing melatonin production.
